MNXR176470: RXN-12632.c

Reaction: homoisoalliin + H2O = pyruvate + NH4(+) + (E)-but-1-en-1-SO-peroxol
Mass and charge balanced.
Compounds:
- homoisoalliin (MNXM18532; metacycM:CPD-13604), C7H13NO3S, charge 0, SMILES CC/C=C/S(=O)C[C@H]([NH3+])C(=O)[O-]
- H2O (WATER; mnx:WATER), H2O, charge 0, SMILES [H]O[H]
- pyruvate (MNXM23; chebi:15361), C3H3O3, charge -1, SMILES CC(=O)C(=O)[O-]
- NH4(+) (MNXM729302; chebi:28938), H4N, charge 1, SMILES [H][N+]([H])([H])[H]
- (E)-but-1-en-1-SO-peroxol (MNXM741631; chebi:183058), C4H8OS, charge 0, SMILES CC/C=C/SO
EC numbers: 4.4.1.-

The same reaction in each source database:
- ModelSEED rxn23062 (RXN-12632.c): H2O + (E)-S-(1-butenyl) cysteine S-oxide = NH3 + Pyruvate + 1-butenesulfenate
